MNXR160681: reaction in the MetaNetX namespace

Reaction: Phosphonoacetate (MNXM1094017) + NADH (MNXM10) = phosphonoacetaldehyde (MNXM803) + NAD(+) (MNXM8) + H2O (WATER)
Not balanced or not checked.
Compounds:
- Phosphonoacetate (MNXM1094017; biggM:ppac)
- NADH (MNXM10; chebi:57945), C21H27N7O14P2, charge -2, SMILES NC(=O)C1=CN([C@@H]2O[C@H](COP(=O)([O-])OP(=O)([O-])OC[C@H]3O[C@@H](N4C=NC5=C4N=CN=C5N)[C@H](O)[C@@H]3O)[C@@H](O)[C@H]2O)C=CC1
- phosphonoacetaldehyde (MNXM803; chebi:58383), C2H4O4P, charge -1, SMILES O=CCP(=O)([O-])O
- NAD(+) (MNXM8; chebi:57540), C21H26N7O14P2, charge -1, SMILES NC(=O)C1=CC=C[N+]([C@@H]2O[C@H](COP(=O)([O-])OP(=O)([O-])OC[C@H]3O[C@@H](N4C=NC5=C4N=CN=C5N)[C@H](O)[C@@H]3O)[C@@H](O)[C@H]2O)=C1
- H2O (WATER; mnx:WATER), H2O, charge 0, SMILES [H]O[H]

The same reaction in each source database:
- BiGG PHHL2: Nicotinamide adenine dinucleotide - reduced + Phosphonoacetate = H+ + H2O H2O + Nicotinamide adenine dinucleotide + Phosphonoacetaldehyde
